Tricarboxylic acid cycle in Methylorubrum extorquens (strain ATCC 14718 / DSM 1338 / JCM 2805 / NCIMB 9133 / AM1) (Methylobacterium extorquens)

Class: Carbohydrate metabolism

Sub-pathway: (S)-malate from fumarate
Step 1 of 1: Fumarate hydratase class II, gene fumC (MexAM1_META1p2857), UniProt Q8KTE1, EC 4.2.1.2
  (S)-malate = fumarate + H2O [RHEA:12460]
  Location: Cytoplasm
  Evidence for the pathway: by sequence model
